Reaction: Phytyl diphosphate [side 1] = Phytyl diphosphate [side 2]
Mass and charge balanced. Transport between compartments.
Compounds:
- Phytyl diphosphate (MNXM741282; biggM:phdp)

The same reaction in each source database:
- BiGG: Phytyl diphosphate [u] = Phytyl diphosphate [chloroplast]

Names: Isopentenyl diphosphate transport via diffusion, thylakoid lumen

Source identifiers: BiGG PDPtu
MetaNetX MNXR102434
